G-beta proteins (Heterotrimeric G proteins, beta subunits)
Signalling relations curated in SPIKE. Organism: Homo sapiens.

- Family with members: GNB2, GNB1, GNB3, GNB4
- Member of: G beta gamma/C  (complex)
- Downstream: G-beta proteins inhibits (-) PAK1 by physical interaction [Leeuw 1998, PMID 9428767]